MNXR195849: 4-sulfomuconolactone sulfohydrolase

Reaction: maleylacetate + 2 H(+) + sulfite = 4-sulfomuconolactone + H2O
Mass and charge balanced.
Compounds:
- maleylacetate (MNXM1363849; chebi:16468), C6H4O5, charge -2, SMILES O=C([O-])/C=C\C(=O)CC(=O)[O-]
- H(+) (MNXM1; mnx:PROTON), H, charge 1, SMILES [H+]
- sulfite (MNXM726339; chebi:17359), O3S, charge -2, SMILES O=S([O-])[O-]
- 4-sulfomuconolactone (MNXM5374; chebi:20479), C6H4O7S, charge -2, SMILES O=C([O-])CC1(S(=O)(=O)[O-])C=CC(=O)O1
- H2O (WATER; mnx:WATER), H2O, charge 0, SMILES [H]O[H]
EC numbers: 3.1.1.92 (4-sulfomuconolactone hydrolase)

The same reaction in each source database:
- KEGG R05420 (4-sulfomuconolactone sulfohydrolase): 4-Sulfolactone + H2O <=> HSO3- + 2-Maleylacetate + H+
- MetaCyc RXN-9733: 4-sulfomuconolactone + H2O => 2-maleylacetate + sulfite + 2 H+
- Rhea 33711: 4-sulfomuconolactone + H2O = maleylacetate + sulfite + 2 H(+)
